Relations of Homo sapiens LINC01588 in Comparative Toxicogenomics Database, through Pathway Commons
Pathway Commons computed the links between genes from records about chemicals. Many just mean that two genes share a chemical or a treatment in the cited papers.

LINC01588 changes the state of IL6 [PMID 35258167]; TNF [PMID 35258167].
LINC01588 controls expression of HNRNPL [PMID 35258167]; SEPTIN4 [PMID 35258167]; WWP2 [PMID 35258167].
LINC01588 is affected by (-)-demecolcine [PMID 23649840]; 17beta-estradiol [PMID 31614463]; 4,4'-sulfonyldiphenol [PMID 31601247]; Resveratrol [PMID 25888808]; S-(1,2-dichlorovinyl)-L-cysteine [PMID 35811015]; Vincristine [PMID 23649840]; aflatoxin B1 [PMID 27153756]; aristolochic acid A [PMID 33212167]; benzo[a]pyrene [PMID 27901495, 32234424]; bis(2-ethylhexyl) phthalate [PMID 31163220]; cisplatin [PMID 27392435]; dioxygen [PMID 35258167]; ethyl methanesulfonate [PMID 23649840]; formaldehyde [PMID 23649840]; fulvestrant [PMID 31601247]; lipopolysaccharide [PMID 35811015]; methyl methanesulfonate [PMID 23649840]; tris(2-butoxyethyl) phosphate [PMID 29024780].